PIK3R5
Organism: Homo sapiens
Identifier: Q8WYR1
Protein name: Phosphoinositide 3-kinase regulatory subunit 5

Regulation collected from pathway and interaction resources:
- Signalling regulators without a cited paper, each activates PIK3R5: CBL, CBLB, CBLC, CD19, CD28, CRK, CRKL, CSK, CXCL12, CXCR4, EFNA5, EGFR, EPHA8, ERBB2, ERBB3, ERBB4, FGFR1, FGFR2, FGR, FLT1, FLT3, FLT4, GAB1, GAB2, GNAI1, GNAI2, GNAI3, GNB1, GNB2, GNB3, GNB4, GNB5, GNG10, GNG11, GNG12, GNG13, GNG2, GNG3, GNG4, GNG5, GNG7, GNG8, GNGT1, GNGT2, HCK, HCST, HRAS, ICOS, IGF1R, INSRR, IRS1, IRS2, IRS4, JAK1, JAK2, JAK3, KDR, KIT, KRAS, LYN, MET, MRAS, NRAS, PDGFRA, PDGFRB, PGR, PTK2, RAC1, RRAS, RRAS2, SRC, SYK, TYK2, ZAP70 [Wang]
- FOXP3 (Forkhead box protein P3) regulates transcription of PIK3R5 [HTRIdb; PMID 20554955]
- Transcription factors without a cited paper, each regulates transcription of PIK3R5: E2F1 [PAZAR, RegNetwork, TRED, DoRothEA confidence A]
- Small molecules without a cited paper, each acts on PIK3R5: 53235510, 56649450 [CancerDrugsDB]
- Binding partners, no direction known: PIK3CG [HINT, HPRD, Lit-BM-17, SPIKE, Wang; PMID 12507995, 16476736, 10488142, 25241761, 16189514]

Intercellular roles and location: intracellular, plasma membrane, receptor